Clozapine H1-Antihistamine Blood Vessel Constriction Action Pathway (SMP0175017, PW176704)

Organism: Homo sapiens
Category: Metabolite Pathway / Drug Action

Summary:
Clozapine is an H1-antihistamine although it is mostly used as an antipsychotic. H1-antihistamines interfere with the agonist action of histamine at the H1 receptor and are administered to attenuate inflammatory process in order to treat conditions such as allergic rhinitis, allergic conjunctivitis, and urticaria. H1-antihistamines act on H1 receptors in T-cells to inhibit the immune response, in blood vessels to constrict dilated blood vessels, and in smooth muscles of lungs and intestines to relax those muscles. Allergies causes blood vessel dilation which causes swelling (edema) and fluid leakage. Clozapine inhibits the H1 histamine receptor on blood vessel endothelial cells. This normally activates the Gq signalling cascade which activates phospholipase C which catalyzes the production of Inositol 1,4,5-trisphosphate (IP3) and Diacylglycerol (DAG). Because of the inhibition, IP3 doesn't activate the release of calcium from the sarcoplasmic reticulum, and DAG doesn't activate the release of calcium into the cytosol of the endothelial cell. This causes a low concentration of calcium in the cytosol, and it, therefore, cannot bind to calmodulin. Calcium bound calmodulin is required for the activation of the calmodulin-binding domain of nitric oxide synthase. The inhibition of nitric oxide synthesis prevents the activation of myosin light chain phosphatase. This causes an accumulation of myosin light chain-phosphate which causes the muscle to contract and the blood vessel to constrict, decreasing the swelling and fluid leakage from the blood vessels caused by allergens.

Proteins:
Protein kinase C alpha type (PRKCA, P17252); Histamine H1 receptor (HRH1, P35367); Nitric oxide synthase, endothelial (NOS3, P29474); Voltage-dependent P/Q-type calcium channel subunit alpha-1A (CACNA1A, O00555); Voltage-dependent L-type calcium channel subunit beta-1 (CACNB1, Q02641); Voltage-dependent calcium channel subunit alpha-2/delta-2 (CACNA2D2, Q9NY47); Inositol 1,4,5-trisphosphate receptor type 1 (ITPR1, Q14643); Myosin light chain 3 (MYL3, P08590); Calmodulin-1 (CALM1, P0DP23); Myosin light chain kinase, smooth muscle (MYLK, Q15746); Phospholipase; Calmodulin

Genes in the diagram:
GNAQ, PLCB1, PPP1CB

Compounds and other labels in the diagram:
Activation; Calcium; Citrulline; Clozapine; diacylglycerol; FAD; Flavin Mononucleotide; Histamine; Hydrogen Ion; Inhibition; Inositol 1,4,5-trisphosphate; L-Arginine; Magnesium; Manganese; NADP; NADPH; Nitric oxide; Oxygen; Phosphatidylinositol 4,5-bisphosphate; Protein; Tetrahydrobiopterin; Water

References:
PMID 22035879, PMID 7913608, PMID 2174351, PMID 11752352, PMID 2890562, PMID 6701456, PMID 1678430, PMID 4074605, PMID 6449094, PMID 29126136, PMID 6385987, PMID 7925473, PMID 12508121, PMID 3417683, PMID 3357795, PMID 2789520, PMID 11118617